Pathway figure: AhR enhances intestinal barrier function
Paper: The Aryl Hydrocarbon Receptor in Chronic Kidney Disease: Friend or Foe?. Yenan Mo, et al. Front Cell Dev Biol. 2020;8:589752. PMC7784643, F3
Text mining of the figure suggests these Homo sapiens genes: AHR, IL13, IL5, IL22

Caption: AhR enhances intestinal barrier function. (i) AhR is identified as fulcrum of an enteric nervous system-specific surveillance pathway that regulates intestinal peristalsis in response to microbial colonization, maintaining gut homeostasis and host defense. (ii) AHR in ISC stabilizes gut epithelial barrier function and controls the regeneration of gut ILEs. (iii) AhR upregulates epithelial tight junction protein the tight junction between IECs. (iv) AhR is expressed by many adaptive and innate immune cells in the lamina propria, including macrophages, mast cells, eosinophils, DCs, B cells and T cells, AhR signaling is pivotal to the regulation of mucosal intestinal immune responses. AhR, aryl hydrocarbon receptor; AMPs, anti-microbial peptides; RELM-β, resistin-like molecule β; Reg3-γ, regenerating Islet Derived Protein-γ; Reg3-β, regenerating Islet Derived Protein-β.
